MNXR147633: cellobiose dehydrogenase (acceptor)

Reaction: Quinone (MNXM1776) + Cellobiose (MNXM726891) = D-cellobiono-1,5-lactone (MNXM2353) + a quinol (MNXM4100)
Not balanced or not checked.
Compounds:
- Quinone (MNXM1776; keggC:C15602)
- Cellobiose (MNXM726891; keggG:G00289)
- D-cellobiono-1,5-lactone (MNXM2353; chebi:17863), C12H20O11, charge 0, SMILES O=C1O[C@H](CO)[C@@H](O[C@@H]2O[C@H](CO)[C@@H](O)[C@H](O)[C@H]2O)[C@H](O)[C@H]1O
- a quinol (MNXM4100; metacycM:Reduced-Quinones), C6H2O2*4, charge 0, SMILES [*]C1=C([*])C(O)=C([*])C([*])=C1O
EC numbers: 1.1.99.18 (cellobiose dehydrogenase (acceptor))

The same reaction in each source database:
- KEGG R06247: Cellobiose + Quinone <=> G10590 + Hydroquinone
